Caption: Proposed biosynthetic pathway of the columbamides in M. bouillonii PNG–AS acyl-ACP synthetase, A adenylation domain, PCP peptidyl carrier protein, R reductase
Paper: Integrating mass spectrometry and genomics for cyanobacterial metabolite discovery. Nathan A. Moss, et al. J Ind Microbiol Biotechnol. ;43(2-3):313-324. PMC5065021, F6
Pathway figure: Proposed biosynthetic pathway of the columbamides in M
